CTBP2: innate immunity interactions
Curated in InnateDB. Organism: Homo sapiens.

BCL3 physically associates with CTBP2 (physical association). coimmunoprecipitation, epithelial cell, embryonic kidney cell line, PMID 21988832
CCNH physically associates with CTBP2 (physical association). coimmunoprecipitation, epithelial cell, embryonic kidney cell line, PMID 21988832
CCNH physically associates with CTBP2 (physical association). pull down, epithelial cell, embryonic kidney cell line, PMID 21988832
CTBP2 physically associates with PPP1R15A (physical association). coimmunoprecipitation, epithelial cell, embryonic kidney cell line, PMID 21988832
CTBP2 physically associates with PROX1 (physical association). coimmunoprecipitation, epithelial cell, embryonic kidney cell line, PMID 21988832
CTBP2 physically associates with SOX13 (physical association). coimmunoprecipitation, epithelial cell, embryonic kidney cell line, PMID 21988832